Diagram shows the proposed signaling pathway exerting the adverse effect of ET-1 on endothelium-dependent, nitric oxide-mediated vasodilation
Endothelin-1 Impairs Coronary Arteriolar Dilation: Role of p38 Kinase-mediated Superoxide Production from NADPH Oxidase. Naris Thengchaisri, et al. J Mol Cell Cardiol. ;86:75-84. PMC4558216, Figure 7

The diagram shows the proposed signaling pathway exerting the adverse effect of ET-1 on endothelium-dependent, nitric oxide-mediated vasodilation. The bioavailability of nitric oxide, following activation of eNOS by G protein-coupled adenosine and serotonin receptors, is reduced by the elevated level of superoxide in the vascular wall. A sub-vasomotor level of ET-1 (10 pmol/L) activates NOX2 for superoxide production through ETA receptor-dependent p38 MAPK activation and consequently compromises vasodilation to nitric oxide. Alleviating the overproduction of superoxide by agents that inhibit the activation of ETA receptors, p38 MAPK and NOX2 or that reduce superoxide level directly protects the vascular insult from ET-1.

Candidate Homo sapiens genes, from OCR of the figure and alias matching: MAPK12, EDN1, CYBB, MAPK8, MAPK9, MAPK13, NOS3, MAPK1, MAPK11, MAPK14, MAPK3, MAPK10
